TGFB signaling in normal colonic epithelium and cancer cells
Role of APC and DNA mismatch repair genes in the development of colorectal cancers. Satya Narayan, et al. Mol Cancer. 2003;2:41-41. PMC317355, F6

TGFβ signaling in normal colonic epithelium and cancer cells. Panel A describes the functional pathway of TGFβ signaling in normal colonic epithelial cells. TGFβ ligand binding with TGFβRII recruits TGFβRI into a tetrameric receptor complex resulting in transphosphorylation and activation of TGFβRI. After phosphorylation, the TGFβRI becomes an active kinase which phosphorylates Smad 2 and Smad3. SARA (Smad Anchor for Receptor Activation), a scaffolding protein facilitates interaction between Smad2, Smad3 and TGFβRI. Phosphorylated Smad2 and Smad3 allow the formation of homo- and heterodimerization complex, including Smad4. The Smad complex then translocates into nucleus, binds with DNA, and stimulates the expression of target genes including p15 (inhibitor of cell cycle kinase that controls cell cycle into G1 phase) and PAI-1 (inhibitor of protease 1 that degrades extracellular matrix proteins during metastasis). Panel B shows the abnormal pathway of TGFβ signaling in colon cancer cells. Many colon cancer cells with microsatellite instability (MSI) due to defective mismatch repair (MMR) activity induce mutations in TGFβRII gene. Often, these are frameshift mutations that insert or delete one or two adenine bases located within a 10 base-pair polyadenine repeat region (base-pairs 709–718, codons 125–128; referred to as BAT-RII) of TGFβRII gene. These mutations encode TGFβRII proteins truncated between 129 and 161 amino acids of the cytoplasmic domain which causes functional inactivation of these proteins. Thus, the loss of TGFβ signaling may abolish cell cycle control and induce metastasis of colon cancer cells by inhibiting p15 and PAI-1 genes expression, respectively.

Candidate Homo sapiens genes, from OCR of the figure and alias matching: SMAD6, TGFB3, SMAD5, SMAD9, SMAD7, SMAD4, SMAD3, SMAD2, TGFBR1, TGFB2, TGFB1, SMAD1
